Organism: Escherichia coli O157:H7
Category: Metabolite Pathway / Metabolic

## Summary
The fatty acid elongation pathway shows an elongation cycle of an acyl-ACP chain by adding two carbons. Acetoacetyl-acp is produced from interaction of 3-oxoacyl-acp synthase 3 with malonyl-acp and Acetyl-CoA, and then Acetoacetyl-acp produce a 3-oxoacyl acp spontaneously. 3-oxoacyl acp will undergo the cycles of the elongation. The first step is converting the oxoacyl acp into a (3R) 3-hydroxyacyl(acp) through a 3-oxoacyl[acp] reductase.This second step converts the hydroxyacyl into a trans 2 enoyl acp through a protein complex conformed of a hydroxomyristoyl dehydratase and a hydroxydecanoyl dehydratase. The third step can be reached through two different reactions with a enoyl-acp reductase, involving NADPH or NADH. This leads to the production of a 2,3,4-saturated fatty acyl acp. For the final step the 2,3,4 fatty acyl acp is turned into a oxoacyl acp through a 3-oxoacyl acp synthase protein complex. The products of multiple of the elongation cycle are phospholipids, lipoproteins (saturated fatty acids), lauric and other fatty acid-containing compounds.

## Proteins
Pyruvate dehydrogenase

## Genes in the diagram
accA, accD, accC, accB, fabD, fabH, fabG, fabA, fabZ, fabI

## Compounds and other labels in the diagram
(3R)-3-Hydroxyacyl-[acyl-carrier protein] ; 2,3,4-saturated fatty acyl-[acp] ; 3-Oxoacyl-[acyl-carrier protein]; acetoacetyl-[acp]; Acetyl-CoA; Adenosine diphosphate; Adenosine triphosphate; a holo-[acyl-carrier protein]; a malonyl-[acp]; Carbon dioxide; Coenzyme A; Fatty acid; Hydrogen carbonate; Hydrogen Ion; Malonyl-CoA; NAD; NADH; NADP; NADPH; Phosphate; trans-2-enoyl-[acyl-carrier protein]; Water

## References
PMID 1355089, PMID 9339543, PMID 9278503, PMID 3040739, PMID 3040734, PMID 9205837, PMID 1682920, PMID 1370469, PMID 2660106, PMID 2575489, PMID 1339356, PMID 1314802, PMID 7700236, PMID 1551888, PMID 16738553, PMID 14996818, PMID 1556094, PMID 8905232, PMID 2832401, PMID 1505031, PMID 3277952

Pathway: Fatty Acid Elongation (Saturated) (SMP0392833)